Data on one enzyme class from the literature (BRENDA)
Reaction: beta-alanopine + NAD+ + H2O = beta-Alanine + pyruvate + NADH + H+
Natural substrates and products in Cellana grata: beta-alanine + pyruvate + NADH -> beta-alanopine + NAD+ + H2O (specific for beta-alanine) [Kan-no 1999]
Substrates and products in Cellana grata: beta-Ala + pyruvate + NADH -> beta-alanopine + NAD+ + H2O [Sato 1993]; tauropine, alanopine, strombine, and octopine are poor substrates [Kan-no 1999]
Cofactors in Cellana grata: NAD+ [Kan-no 1999]; NADH [Kan-no 1999]
KM in Cellana grata: 0.032 mM for NADH (pH 7.1, 30°C) [Kan-no 1999]; 0.078 mM for NAD+ (pH 9.0, 30°C) [Kan-no 1999]; 0.19 mM for pyruvate (pH 7.1, 30°C) [Kan-no 1999]; 14.3 mM for beta-Alanine (pH 7.1, 30°C) [Kan-no 1999]; 35.2 mM for beta-alanopine (pH 9.0, 30°C) [Kan-no 1999]
Specific activity in Cellana grata: 13 µmol/min/mg (purified enzyme, reverse reaction) [Kan-no 1999]; 190.5 µmol/min/mg (purified enzyme, forward reaction) [Kan-no 1999]
Source tissue in Cellana grata: foot muscle [Sato 1993]; muscle [Kan-no 1999]
Subunits in Cellana grata: monomer (x * 40800, SDS-PAGE) [Kan-no 1999]
Molecular weight in Cellana grata: 39700 Da (gel filtration) [Kan-no 1999]; 40800 Da (x * 40800, SDS-PAGE) [Kan-no 1999]
pH optimum in Cellana grata: 7.1 (opine biosynthetic reaction direction) [Kan-no 1999]; 9 (catabolic reaction direction) [Kan-no 1999]
pH range in Cellana grata: 5-10 (half-maximal forward reaction at pH 5.8, half-maximal reverse reaction at pH 8.5) [Kan-no 1999]
Temperature optimum in Cellana grata: 30 °C (assay at) [Kan-no 1999]
Purification in Cellana grata: native enzyme by ammonium sulfate fractionation and several chromatographic steps, 705.6fold [Kan-no 1999]
Natural substrates and products in Meretrix lusoria: beta-alanopine + NAD+ + H2O -> beta-alanine + pyruvate + NADH + H+ [Lee 2011]
Substrates and products in Meretrix lusoria: beta-Ala + pyruvate + NADH -> beta-alanopine + NAD+ + H2O [Sato 1993]
Expression in Meretrix lusoria: enzyme activity is not affected by anoxic exposure [Lee 2011]
Source tissue in Meretrix lusoria: adductor [Sato 1993]; foot muscle [Sato 1993]; adductor (highest activity) [Lee 2011]; foot [Lee 2011]; gill (very low activity) [Lee 2011]; mantle [Lee 2011]
Stability in Meretrix lusoria: enzyme activity is not affected by anoxic exposure [Lee 2011]
Substrates and products in Anadara broughtonii: beta-Ala + pyruvate + NADH -> beta-alanopine + NAD+ + H2O [Sato 1993, Sato 1987]
Source tissue in Anadara broughtonii: adductor [Sato 1993, Sato 1987]; foot muscle [Sato 1993, Sato 1987]; gill [Sato 1987]; mantle [Sato 1987]; midgut gland [Sato 1987]
Substrates and products in Pseudocardium sachalinense / Ruditapes philippinarum: beta-Ala + pyruvate + NADH -> beta-alanopine + NAD+ + H2O [Sato 1993]
Source tissue in Pseudocardium sachalinense / Ruditapes philippinarum: adductor [Sato 1993]; foot muscle [Sato 1993]
Substrates and products in Scelidotoma gigas: beta-Ala + pyruvate + NADH -> beta-alanopine + NAD+ + H2O [Sato 1993]
Source tissue in Scelidotoma gigas: Columnella muscle [Sato 1993]; foot muscle [Sato 1993]
Substrates and products in Anthopleura japonica / Solaster paxillatus: beta-Ala + pyruvate + NADH -> beta-alanopine + NAD+ + H2O [Sato 1993]
Source tissue in Anthopleura japonica / Solaster paxillatus: body wall muscle [Sato 1993]
Substrates and products in Anthopleura nigrescens / Perinereis nuntia / Pseudopotamilla occelata: beta-Ala + pyruvate + NADH -> beta-alanopine + NAD+ + H2O [Sato 1993]
Source tissue in Anthopleura nigrescens / Perinereis nuntia / Pseudopotamilla occelata: body wall muscle [Sato 1993]
Substrates and products in Azumapecten farreri nipponensis / Crassostrea gigas: beta-Ala + pyruvate + NADH -> beta-alanopine + NAD+ + H2O [Sato 1993]
Source tissue in Azumapecten farreri nipponensis / Crassostrea gigas: adductor [Sato 1993]
Substrates and products in Buccinum isaotakii / Fusitriton oregonensis / Neptunea arthritica / Reishia clavigera: beta-Ala + pyruvate + NADH -> beta-alanopine + NAD+ + H2O [Sato 1993]
Source tissue in Buccinum isaotakii / Fusitriton oregonensis / Neptunea arthritica / Reishia clavigera: foot muscle [Sato 1993]
Substrates and products in Capitulum mitella: beta-Ala + pyruvate + NADH -> beta-alanopine + NAD+ + H2O [Sato 1993]
Source tissue in Capitulum mitella: muscle [Sato 1993]
Substrates and products in Chlorostoma lischkei / Littorina brevicula: beta-Ala + pyruvate + NADH -> beta-alanopine + NAD+ + H2O [Sato 1993]
Source tissue in Chlorostoma lischkei / Littorina brevicula: foot muscle [Sato 1993]
Substrates and products in Haliotis discus hannai: beta-Ala + pyruvate + NADH -> beta-alanopine + NAD+ + H2O [Sato 1993]
Source tissue in Haliotis discus hannai: Columnella muscle [Sato 1993]
Substrates and products in Hemigrapsus sanguineus: beta-Ala + pyruvate + NADH -> beta-alanopine + NAD+ + H2O [Sato 1993]
Source tissue in Hemigrapsus sanguineus: whole body [Sato 1993]
Substrates and products in Mizuhopecten yessoensis: beta-Ala + pyruvate + NADH -> beta-alanopine + NAD+ + H2O [Sato 1993]
Source tissue in Mizuhopecten yessoensis: mantle muscle [Sato 1993]
Substrates and products in Mytilus edulis: beta-Ala + pyruvate + NADH -> beta-alanopine + NAD+ + H2O [Sato 1993]
Source tissue in Mytilus edulis: adductor [Sato 1993]
Substrates and products in Glycera sp. / Phascolopsis sp. / Phascolosoma sp.: beta-Ala + pyruvate + NADH -> beta-alanopine + NAD+ + H2O [Hammen 1993]
Substrates and products in Amphitrite sp. / Crassostrea virginica / Glottidia pyramidata / Lunarca ovalis / Testudinalia testudinalis / Themiste sp. / Urosalpinx cinerea: beta-Ala + pyruvate + NADH -> beta-alanopine + NAD+ + H2O [Hammen 1991]

Enzyme: EC 1.5.1.26: beta-alanopine dehydrogenase.
Class: Oxidoreductases > Acting on the CH-NH group of donors > With NAD+ or NADP+ as acceptor
Synonyms: BADH, beta-AlDH-2, dehydrogenase, beta-alanopine, More, OpDH, opine dehydrogenase
MetaCyc pathways: pyruvate fermentation to opines
Protein in Cellana grata: studied in [Sato 1993]; Gold, isozyme beta-AlDH-2 [Kan-no 1999]
Names used in Cellana grata: beta-AlDH-2 [Kan-no 1999]; the enzyme belongs to the opine dehydrogenase family of enzymes [Kan-no 1999]; OpDH [Kan-no 1999]; opine dehydrogenase [Kan-no 1999]
Protein in Meretrix lusoria: studied in [Sato 1993, Lee 2011]
Names used in Meretrix lusoria: BADH [Lee 2011]
Protein in Anadara broughtonii: studied in [Sato 1993, Sato 1987]
Protein in Pseudocardium sachalinense / Ruditapes philippinarum: studied in [Sato 1993]
Protein in Scelidotoma gigas: studied in [Sato 1993]
Protein in Anthopleura japonica / Solaster paxillatus: weak activity [Sato 1993]
Protein in Anthopleura nigrescens / Perinereis nuntia / Pseudopotamilla occelata: studied in [Sato 1993]
Protein in Azumapecten farreri nipponensis / Crassostrea gigas: studied in [Sato 1993]
Protein in Buccinum isaotakii / Fusitriton oregonensis / Neptunea arthritica / Reishia clavigera: studied in [Sato 1993]
Protein in Capitulum mitella: studied in [Sato 1993]
Protein in Chlorostoma lischkei / Littorina brevicula: weak activity [Sato 1993]
Protein in Haliotis discus hannai: studied in [Sato 1993]
Protein in Hemigrapsus sanguineus: studied in [Sato 1993]
Protein in Mizuhopecten yessoensis: studied in [Sato 1993]
Protein in Mytilus edulis: weak activity [Sato 1993]
Protein in Glycera sp. / Phascolopsis sp. / Phascolosoma sp.: studied in [Hammen 1993]
Protein in Amphitrite sp. / Crassostrea virginica / Glottidia pyramidata / Lunarca ovalis / Testudinalia testudinalis / Themiste sp. / Urosalpinx cinerea: studied in [Hammen 1991]
Protein in no activity in Cerebratulus sp. / no activity in Chaetopterus variopedatus / no activity in Clymenella torquata / no activity in Hydroides sp. / no activity in Lepidonotus sp. / no activity in Lineus sp. / no activity in Nereis sp. / no activity in Priapulus sp. / no activity in Urechis sp.: studied in [Hammen 1993]
Protein in no activity in Aplysia juliana / no activity in Aplysia kurodai / no activity in Asterias amurensis / no activity in Asterina pectinifera / no activity in Aurelia aurita / no activity in Balanus cariosus / no activity in Halichondria japonica / no activity in Halocynthia roretzi / no activity in Hexagrammos otakii / no activity in Liolophura japonica / no activity in Loligo bleekeri / no activity in Octopus membranaceus / no activity in Octopus vulgaris / no activity in Oncorhynchus keta / no activity in Pagurus samuelis / no activity in Pugettia quadridens / no activity in Stichopus japonicus / no activity in Strongylocentrotus nudus / no activity in Todarodes pacificus: studied in [Sato 1993]
Protein in no activity in Crepidula fornicata / no activity in Dentalium pilsbryi / no activity in Haliotis rufescens / no activity in Littorina littorea / no activity in Lyonsia hyalina / no activity in Membranipora tenuis / no activity in Mopalia muscosa / no activity in Mya arenaria / no activity in Nucella lapillus / no activity in Nucula proxima / no activity in Solemya velum / no activity in Spisula solidissima / no activity in Tegula funebralis / no activity in Terebratalia transversa: studied in [Hammen 1991]

References:
[Hammen 1993] Hammen, C.S.; Fileding, C. Opine oxidoreductases in marine worms of five phyla (1993), Comp. Biochem. Physiol. B, 106, 989-992.
[Sato 1993] Sato, M.; Takeuchi, M.; Kanno, N.; Nagahisa, E.; Sato, Y. Distribution of opine dehydrogenases and lactate dehydrogenase activities in marine animals (1993), Comp. Biochem. Physiol. B, 106, 955-960.
[Hammen 1991] Hammen, C.S.; Bullock, R.C. Opine oxidoreductases in brachiopods, bryozoans, phoronids and molluscs (1991), Biochem. Syst. Ecol., 19, 263-269.
[Sato 1987] Sato, M.; Takahara, M.; Kanno, N.; Sato, Y.; Ellington, W.R. Isolation of a new opine, beta-alanopine, from the extracts of the muscle of the marine bivalve mollusc, Scapharca broughtonii (1987), Comp. Biochem. Physiol. B, 88B, 803-806.
[Kan-no 1999] Kan-no, N.; Sato, M.; Yokoyama, T.; Nagahisa, E. Occurrence of beta-alanine-specific opine dehydrogenase in the muscle of the limpet Cellana grata Gould (Archaeogastropoda) (1999), Comp. Biochem. Physiol. B, 123B, 125-136.
[Lee 2011] Lee, A.; Lee, K. The enzyme activities of opine and lactate dehydrogenases in the gills, mantle, foot, and adductor of the hard clam Meretrix lusoria (2011), J. Mar. Sci. Technol., 19, 361-367.